Tristetraprolin (TTP) as a Therapeutic Target in Inflammatory Disease
Tristetraprolin (TTP) as a Therapeutic Target in Inflammatory Disease. Sonika Patial, et al. Trends Pharmacol Sci. ;37(10):811-821. PMC5030171, F5

Shown schematically are steps in the biosynthesis and decay of TTP mRNA and protein that might be influenced by novel therapies designed to increase its overall accumulation. Small molecules might be identified that increase transcription of ZFP36, the human gene encoding TTP, that would have minimal effects on other genes that are often co-induced with TTP, such as pro-inflammatory cytokines. Other small molecules might be able to enhance splicing of the single ZFP36 intron. Changes in TTP mRNA stability might be influenced by “steric-blocking” oligonucleotides, which would inhibit the normally very rapid decay of the TTP mRNA. Small molecules might be identified that decrease the rate of decay of TTP protein and promote its overall accumulation in cells. Cell-based screening programs could be conducted without targeting specific steps in this biosynthetic pathway.

Automatic matches of the figure's words to Mus musculus gene names (unchecked): Zfp36, 106821731, Nes
